Reaction catalysed:
- phylloquinone + [protein]-disulfide + H2O = 2,3-epoxyphylloquinone + [protein]-dithiol
- phylloquinol + [protein]-disulfide = phylloquinone + [protein]-dithiol
Rhea reactions: phylloquinone + [protein]-disulfide + H2O = 2,3-epoxyphylloquinone + [protein]-dithiol (RHEA:13817); phylloquinol + [protein]-disulfide = phylloquinone + [protein]-dithiol (RHEA:57744)

Swiss-Prot proteins (8 in 5 organisms):
- Bos taurus (Bovine): VKORC1 (Q6B4J2)
- Homo sapiens (Human): VKORC1 (Q9BQB6), VKORC1L1 (Q8N0U8)
- Mus musculus (Mouse): Vkorc1 (Q9CRC0), Vkorc1l1 (Q6TEK5)
- Rattus norvegicus (Rat): Vkorc1 (Q6TEK4), Vkorc1l1 (Q6TEK3)
- Takifugu rubripes (Japanese pufferfish) (Fugu rubripes): vkorc1l1 (Q6TEK8)

This is EC 1.17.4.4, vitamin-K-epoxide reductase (warfarin-sensitive).
Other names: phylloquinone epoxide reductase; vitamin K1 epoxide reductase
Class: Oxidoreductases (EC 1.-.-.-) > Acting on CH or CH2 groups (EC 1.17.-.-) > With a disulfide as acceptor (EC 1.17.4.-)
Comments:
- The enzyme catalyzes the reduction of vitamin K 2,3-epoxide, which is formed by the activity of EC 4.1.1.90, back to its phylloquinol active form.
- The enzyme forms a tight complex with EC 5.3.4.1, which transfers the required electrons from newly-synthesized proteins by catalyzing the formation of disulfide bridges.
- The enzyme acts on the epoxide forms of both phylloquinone (vitamin K1) and menaquinone (vitamin K2).
- Inhibited strongly by (S)-warfarin and ferulenol.
- Formerly EC 1.1.4.1.
